MNXR159037: Beta-ketoacyl CoA thiolase (14:3 3-oxo-(7Z,10Z,13Z))

Reaction: 3-oxo-(7Z,10Z,13Z)-tetradecatrienoyl-CoA + CoA = (5Z,8Z,11Z)-dodecatrienoyl-CoA + acetyl-CoA
Not balanced or not checked.
Compounds:
- 3-oxo-(7Z,10Z,13Z)-tetradecatrienoyl-CoA (MNXM1091914; biggM:3otd71013coa)
- CoA (MNXM727276; chebi:57287), C21H32N7O16P3S, charge -4, SMILES CC(C)(COP(=O)([O-])OP(=O)([O-])OC[C@H]1O[C@@H](N2C=NC3=C2N=CN=C3N)[C@H](O)[C@@H]1OP(=O)([O-])[O-])[C@@H](O)C(=O)NCCC(=O)NCCS
- (5Z,8Z,11Z)-dodecatrienoyl-CoA (MNXM1092818; biggM:dd5811coa)
- acetyl-CoA (MNXM1104266; chebi:57288), C23H34N7O17P3S, charge -4, SMILES CC(=O)SCCNC(=O)CCNC(=O)[C@H](O)C(C)(C)COP(=O)([O-])OP(=O)([O-])OC[C@H]1O[C@@H](N2C=NC3=C2N=CN=C3N)[C@H](O)[C@@H]1OP(=O)([O-])[O-]

The same reaction in each source database:
- BiGG KAT143_3OXO7Z10Z13Z_m (Beta-ketoacyl CoA thiolase (14:3 3-oxo-(7Z,10Z,13Z))): Acetyl-CoA + (5Z,8Z,11Z)-dodecatrienoyl-CoA = Coenzyme A + 3-oxo-(7Z,10Z,13Z)-tetradecatrienoyl-CoA
